miR-29c Increases Protein Synthesis in Skeletal Muscle Independently of AKT/mTOR
miR-29c Increases Protein Synthesis in Skeletal Muscle Independently of AKT/mTOR. Paula Ketilly Nascimento Alves, et al. Int J Mol Sci. 2022 Jul;23(13):7198. PMC9266809, F6

A summary of the pathways that are known to be impacted by high levels of miR-29c. MiR-29c-inhibited pathways are shown on the left (blue rectangles represent atrophy pathways and green rectangle relate to hypertrophic pathways). Please refer to [,] for more information. The present work shows that, despite the considerable increase in protein synthesis, components of the AKT/mTOR pathway are downregulated. The main results of miR-29c skeletal muscle overexpression are increased force and skeletal muscle development (for details see []). Created with BioRender.com.

Text mining of the figure suggests these Homo sapiens genes: HDAC4, YY1, MTOR
